Deacylation: reactions of human microbiome metabolites

Source: MiMeDB, the Microbial Metabolites Database

Reactions (main precursor => main product):
CL(16:1(9Z)/16:1(9Z)/16:1(11Z)/20:1(11Z)) => 2-MLCL(16:1(9Z)/0:0/16:1(11Z)/20:1(11Z)); enzyme: Cardiolipin-specific deacylase 1, mitochondrial; found in 2 microbes, among them Saccharomyces cerevisiae, Schizosaccharomyces pombe; source RHEA
CL(16:1(9Z)/16:1(9Z)/16:1(11Z)/20:1(13Z)) => 2-MLCL(16:1(9Z)/0:0/16:1(11Z)/20:1(13Z)); enzyme: Cardiolipin-specific deacylase 1, mitochondrial; found in 2 microbes, among them Saccharomyces cerevisiae, Schizosaccharomyces pombe; source RHEA
CL(16:1(9Z)/16:1(9Z)/16:1(11Z)/22:0) => 2-MLCL(16:1(9Z)/0:0/16:1(11Z)/22:0); enzyme: Cardiolipin-specific deacylase 1, mitochondrial; found in 2 microbes, among them Saccharomyces cerevisiae, Schizosaccharomyces pombe; source RHEA
CL(16:1(9Z)/16:1(9Z)/16:1(11Z)/22:1(11Z)) => 2-MLCL(16:1(9Z)/0:0/16:1(11Z)/22:1(11Z)); enzyme: Cardiolipin-specific deacylase 1, mitochondrial; found in 2 microbes, among them Saccharomyces cerevisiae, Schizosaccharomyces pombe; source RHEA
CL(16:1(9Z)/16:1(9Z)/16:1(11Z)/22:1(9Z)) => 2-MLCL(16:1(9Z)/0:0/16:1(11Z)/22:1(9Z)); enzyme: Cardiolipin-specific deacylase 1, mitochondrial; found in 2 microbes, among them Saccharomyces cerevisiae, Schizosaccharomyces pombe; source RHEA
CL(16:1(9Z)/16:1(9Z)/16:1(11Z)/24:0) => 2-MLCL(16:1(9Z)/0:0/16:1(11Z)/24:0); enzyme: Cardiolipin-specific deacylase 1, mitochondrial; found in 2 microbes, among them Saccharomyces cerevisiae, Schizosaccharomyces pombe; source RHEA
CL(16:1(9Z)/16:1(9Z)/16:1(11Z)/24:1(11Z)) => 2-MLCL(16:1(9Z)/0:0/16:1(11Z)/24:1(11Z)); enzyme: Cardiolipin-specific deacylase 1, mitochondrial; found in 2 microbes, among them Saccharomyces cerevisiae, Schizosaccharomyces pombe; source RHEA
CL(16:1(9Z)/16:1(9Z)/16:1(11Z)/24:1(9Z)) => 2-MLCL(16:1(9Z)/0:0/16:1(11Z)/24:1(9Z)); enzyme: Cardiolipin-specific deacylase 1, mitochondrial; found in 2 microbes, among them Saccharomyces cerevisiae, Schizosaccharomyces pombe; source RHEA
CL(16:1(9Z)/16:1(9Z)/16:1(9Z)/14:0) => 2-MLCL(16:1(9Z)/0:0/16:1(9Z)/14:0); enzyme: Cardiolipin-specific deacylase 1, mitochondrial; found in 2 microbes, among them Saccharomyces cerevisiae, Schizosaccharomyces pombe; source RHEA
CL(16:1(9Z)/16:1(9Z)/16:1(9Z)/16:1(11Z)) => 2-MLCL(16:1(9Z)/0:0/16:1(9Z)/16:1(11Z)); enzyme: Cardiolipin-specific deacylase 1, mitochondrial; found in 2 microbes, among them Saccharomyces cerevisiae, Schizosaccharomyces pombe; source RHEA
CL(16:1(9Z)/16:1(9Z)/16:1(9Z)/17:0cycw7c) => 2-MLCL(16:1(9Z)/16:1(9Z)/16:1(9Z)/0:0); enzyme: Cardiolipin-specific deacylase 1, mitochondrial; found in 2 microbes, among them Saccharomyces cerevisiae, Schizosaccharomyces pombe; source RHEA
CL(16:1(9Z)/16:1(9Z)/16:1(9Z)/18:0) => 2-MLCL(16:1(9Z)/18:0/16:1(9Z)/0:0); enzyme: Cardiolipin-specific deacylase 1, mitochondrial; found in 2 microbes, among them Saccharomyces cerevisiae, Schizosaccharomyces pombe; source RHEA
CL(16:1(9Z)/16:1(9Z)/16:1(9Z)/18:1(11Z)) => 2-MLCL(16:1(9Z)/18:1(11Z)/16:1(9Z)/0:0); enzyme: Cardiolipin-specific deacylase 1, mitochondrial; found in 2 microbes, among them Saccharomyces cerevisiae, Schizosaccharomyces pombe; source RHEA
CL(16:1(9Z)/16:1(9Z)/16:1(9Z)/18:1(9Z)) => 2-MLCL(16:1(9Z)/0:0/16:1(9Z)/18:1(9Z)); enzyme: Cardiolipin-specific deacylase 1, mitochondrial; found in 2 microbes, among them Saccharomyces cerevisiae, Schizosaccharomyces pombe; source RHEA
CL(16:1(9Z)/16:1(9Z)/16:1(9Z)/19:0cycv8c) => 2-MLCL(16:1(9Z)/16:1(9Z)/16:1(9Z)/0:0); enzyme: Cardiolipin-specific deacylase 1, mitochondrial; found in 2 microbes, among them Saccharomyces cerevisiae, Schizosaccharomyces pombe; source RHEA
CL(16:1(9Z)/16:1(9Z)/16:1(9Z)/20:0) => 2-MLCL(16:1(9Z)/0:0/16:1(9Z)/20:0); enzyme: Cardiolipin-specific deacylase 1, mitochondrial; found in 2 microbes, among them Saccharomyces cerevisiae, Schizosaccharomyces pombe; source RHEA
CL(16:1(9Z)/16:1(9Z)/16:1(9Z)/20:1(11Z)) => 2-MLCL(16:1(9Z)/0:0/16:1(9Z)/20:1(11Z)); enzyme: Cardiolipin-specific deacylase 1, mitochondrial; found in 2 microbes, among them Saccharomyces cerevisiae, Schizosaccharomyces pombe; source RHEA
CL(16:1(9Z)/16:1(9Z)/16:1(9Z)/20:1(13Z)) => 2-MLCL(16:1(9Z)/0:0/16:1(9Z)/20:1(13Z)); enzyme: Cardiolipin-specific deacylase 1, mitochondrial; found in 2 microbes, among them Saccharomyces cerevisiae, Schizosaccharomyces pombe; source RHEA
CL(16:1(9Z)/16:1(9Z)/16:1(9Z)/22:0) => 2-MLCL(16:1(9Z)/0:0/16:1(9Z)/22:0); enzyme: Cardiolipin-specific deacylase 1, mitochondrial; found in 2 microbes, among them Saccharomyces cerevisiae, Schizosaccharomyces pombe; source RHEA
CL(16:1(9Z)/16:1(9Z)/16:1(9Z)/22:1(11Z)) => 2-MLCL(16:1(9Z)/0:0/16:1(9Z)/22:1(11Z)); enzyme: Cardiolipin-specific deacylase 1, mitochondrial; found in 2 microbes, among them Saccharomyces cerevisiae, Schizosaccharomyces pombe; source RHEA
CL(16:1(9Z)/16:1(9Z)/16:1(9Z)/22:1(9Z)) => 2-MLCL(16:1(9Z)/0:0/16:1(9Z)/22:1(9Z)); enzyme: Cardiolipin-specific deacylase 1, mitochondrial; found in 2 microbes, among them Saccharomyces cerevisiae, Schizosaccharomyces pombe; source RHEA
CL(16:1(9Z)/16:1(9Z)/16:1(9Z)/24:0) => 2-MLCL(16:1(9Z)/0:0/16:1(9Z)/24:0); enzyme: Cardiolipin-specific deacylase 1, mitochondrial; found in 2 microbes, among them Saccharomyces cerevisiae, Schizosaccharomyces pombe; source RHEA
CL(16:1(9Z)/16:1(9Z)/16:1(9Z)/24:1(11Z)) => 2-MLCL(16:1(9Z)/0:0/16:1(9Z)/24:1(11Z)); enzyme: Cardiolipin-specific deacylase 1, mitochondrial; found in 2 microbes, among them Saccharomyces cerevisiae, Schizosaccharomyces pombe; source RHEA
CL(16:1(9Z)/16:1(9Z)/16:1(9Z)/24:1(9Z)) => 2-MLCL(16:1(9Z)/0:0/16:1(9Z)/24:1(9Z)); enzyme: Cardiolipin-specific deacylase 1, mitochondrial; found in 2 microbes, among them Saccharomyces cerevisiae, Schizosaccharomyces pombe; source RHEA
CL(16:1(9Z)/16:1(9Z)/17:0cycw7c/14:0) => 2-MLCL(16:1(9Z)/16:1(9Z)/17:0cycw7c/0:0); enzyme: Cardiolipin-specific deacylase 1, mitochondrial; found in 2 microbes, among them Saccharomyces cerevisiae, Schizosaccharomyces pombe; source RHEA
CL(16:1(9Z)/16:1(9Z)/17:0cycw7c/15:0cyclo) => 2-MLCL(16:1(9Z)/16:1(9Z)/17:0cycw7c/0:0); enzyme: Cardiolipin-specific deacylase 1, mitochondrial; found in 2 microbes, among them Saccharomyces cerevisiae, Schizosaccharomyces pombe; source RHEA
CL(16:1(9Z)/16:1(9Z)/17:0cycw7c/16:0) => 2-MLCL(16:1(9Z)/16:1(9Z)/17:0cycw7c/0:0); enzyme: Cardiolipin-specific deacylase 1, mitochondrial; found in 2 microbes, among them Saccharomyces cerevisiae, Schizosaccharomyces pombe; source RHEA
CL(16:1(9Z)/16:1(9Z)/17:0cycw7c/16:1(9Z)) => 2-MLCL(16:1(9Z)/16:1(9Z)/17:0cycw7c/0:0); enzyme: Cardiolipin-specific deacylase 1, mitochondrial; found in 2 microbes, among them Saccharomyces cerevisiae, Schizosaccharomyces pombe; source RHEA
CL(16:1(9Z)/16:1(9Z)/17:0cycw7c/17:0cycw7c) => 2-MLCL(16:1(9Z)/16:1(9Z)/17:0cycw7c/0:0); enzyme: Cardiolipin-specific deacylase 1, mitochondrial; found in 2 microbes, among them Saccharomyces cerevisiae, Schizosaccharomyces pombe; source RHEA
CL(16:1(9Z)/16:1(9Z)/17:0cycw7c/18:1(9Z)) => 2-MLCL(16:1(9Z)/0:0/17:0cycw7c/18:1(9Z)); enzyme: Cardiolipin-specific deacylase 1, mitochondrial; found in 2 microbes, among them Saccharomyces cerevisiae, Schizosaccharomyces pombe; source RHEA
CL(16:1(9Z)/16:1(9Z)/17:0cycw7c/19:0cycv8c) => 2-MLCL(16:1(9Z)/16:1(9Z)/17:0cycw7c/0:0); enzyme: Cardiolipin-specific deacylase 1, mitochondrial; found in 2 microbes, among them Saccharomyces cerevisiae, Schizosaccharomyces pombe; source RHEA
CL(16:1(9Z)/16:1(9Z)/18:0/18:1(11Z)) => 2-MLCL(16:1(9Z)/0:0/18:0/18:1(11Z)); enzyme: Cardiolipin-specific deacylase 1, mitochondrial; found in 2 microbes, among them Saccharomyces cerevisiae, Schizosaccharomyces pombe; source RHEA
CL(16:1(9Z)/16:1(9Z)/18:0/18:1(9Z)) => 2-MLCL(16:1(9Z)/0:0/18:0/18:1(9Z)); enzyme: Cardiolipin-specific deacylase 1, mitochondrial; found in 2 microbes, among them Saccharomyces cerevisiae, Schizosaccharomyces pombe; source RHEA
CL(16:1(9Z)/16:1(9Z)/18:0/20:0) => 2-MLCL(16:1(9Z)/0:0/18:0/20:0); enzyme: Cardiolipin-specific deacylase 1, mitochondrial; found in 2 microbes, among them Saccharomyces cerevisiae, Schizosaccharomyces pombe; source RHEA
CL(16:1(9Z)/16:1(9Z)/18:0/20:1(11Z)) => 2-MLCL(16:1(9Z)/0:0/18:0/20:1(11Z)); enzyme: Cardiolipin-specific deacylase 1, mitochondrial; found in 2 microbes, among them Saccharomyces cerevisiae, Schizosaccharomyces pombe; source RHEA
CL(16:1(9Z)/16:1(9Z)/18:0/20:1(13Z)) => 2-MLCL(16:1(9Z)/0:0/18:0/20:1(13Z)); enzyme: Cardiolipin-specific deacylase 1, mitochondrial; found in 2 microbes, among them Saccharomyces cerevisiae, Schizosaccharomyces pombe; source RHEA
CL(16:1(9Z)/16:1(9Z)/18:0/22:0) => 2-MLCL(16:1(9Z)/0:0/18:0/22:0); enzyme: Cardiolipin-specific deacylase 1, mitochondrial; found in 2 microbes, among them Saccharomyces cerevisiae, Schizosaccharomyces pombe; source RHEA
CL(16:1(9Z)/16:1(9Z)/18:0/22:1(11Z)) => 2-MLCL(16:1(9Z)/0:0/18:0/22:1(11Z)); enzyme: Cardiolipin-specific deacylase 1, mitochondrial; found in 2 microbes, among them Saccharomyces cerevisiae, Schizosaccharomyces pombe; source RHEA
CL(16:1(9Z)/16:1(9Z)/18:0/22:1(9Z)) => 2-MLCL(16:1(9Z)/0:0/18:0/22:1(9Z)); enzyme: Cardiolipin-specific deacylase 1, mitochondrial; found in 2 microbes, among them Saccharomyces cerevisiae, Schizosaccharomyces pombe; source RHEA
CL(16:1(9Z)/16:1(9Z)/18:1(11Z)/20:0) => 2-MLCL(16:1(9Z)/0:0/18:1(11Z)/20:0); enzyme: Cardiolipin-specific deacylase 1, mitochondrial; found in 2 microbes, among them Saccharomyces cerevisiae, Schizosaccharomyces pombe; source RHEA
CL(16:1(9Z)/16:1(9Z)/18:1(11Z)/20:1(11Z)) => 2-MLCL(16:1(9Z)/0:0/18:1(11Z)/20:1(11Z)); enzyme: Cardiolipin-specific deacylase 1, mitochondrial; found in 2 microbes, among them Saccharomyces cerevisiae, Schizosaccharomyces pombe; source RHEA
CL(16:1(9Z)/16:1(9Z)/18:1(11Z)/20:1(13Z)) => 2-MLCL(16:1(9Z)/0:0/18:1(11Z)/20:1(13Z)); enzyme: Cardiolipin-specific deacylase 1, mitochondrial; found in 2 microbes, among them Saccharomyces cerevisiae, Schizosaccharomyces pombe; source RHEA
CL(16:1(9Z)/16:1(9Z)/18:1(11Z)/22:0) => 2-MLCL(16:1(9Z)/0:0/18:1(11Z)/22:0); enzyme: Cardiolipin-specific deacylase 1, mitochondrial; found in 2 microbes, among them Saccharomyces cerevisiae, Schizosaccharomyces pombe; source RHEA
CL(16:1(9Z)/16:1(9Z)/18:1(11Z)/22:1(11Z)) => 2-MLCL(16:1(9Z)/0:0/18:1(11Z)/22:1(11Z)); enzyme: Cardiolipin-specific deacylase 1, mitochondrial; found in 2 microbes, among them Saccharomyces cerevisiae, Schizosaccharomyces pombe; source RHEA
CL(16:1(9Z)/16:1(9Z)/18:1(11Z)/22:1(9Z)) => 2-MLCL(16:1(9Z)/0:0/18:1(11Z)/22:1(9Z)); enzyme: Cardiolipin-specific deacylase 1, mitochondrial; found in 2 microbes, among them Saccharomyces cerevisiae, Schizosaccharomyces pombe; source RHEA
CL(16:1(9Z)/16:1(9Z)/18:1(9Z)/14:0) => 2-MLCL(16:1(9Z)/0:0/18:1(9Z)/14:0); enzyme: Cardiolipin-specific deacylase 1, mitochondrial; found in 2 microbes, among them Saccharomyces cerevisiae, Schizosaccharomyces pombe; source RHEA
CL(16:1(9Z)/16:1(9Z)/18:1(9Z)/15:0cyclo) => 2-MLCL(16:1(9Z)/0:0/18:1(9Z)/15:0cyclo); enzyme: Cardiolipin-specific deacylase 1, mitochondrial; found in 2 microbes, among them Saccharomyces cerevisiae, Schizosaccharomyces pombe; source RHEA
CL(16:1(9Z)/16:1(9Z)/18:1(9Z)/16:0) => 2-MLCL(16:1(9Z)/0:0/18:1(9Z)/16:0); enzyme: Cardiolipin-specific deacylase 1, mitochondrial; found in 2 microbes, among them Saccharomyces cerevisiae, Schizosaccharomyces pombe; source RHEA
CL(16:1(9Z)/16:1(9Z)/18:1(9Z)/16:1(9Z)) => 2-MLCL(16:1(9Z)/0:0/18:1(9Z)/16:1(9Z)); enzyme: Cardiolipin-specific deacylase 1, mitochondrial; found in 2 microbes, among them Saccharomyces cerevisiae, Schizosaccharomyces pombe; source RHEA
CL(16:1(9Z)/16:1(9Z)/18:1(9Z)/17:0cycw7c) => 2-MLCL(16:1(9Z)/0:0/18:1(9Z)/17:0cycw7c); enzyme: Cardiolipin-specific deacylase 1, mitochondrial; found in 2 microbes, among them Saccharomyces cerevisiae, Schizosaccharomyces pombe; source RHEA
CL(16:1(9Z)/16:1(9Z)/18:1(9Z)/18:1(9Z)) => 2-MLCL(16:1(9Z)/0:0/18:1(9Z)/18:1(9Z)); enzyme: Cardiolipin-specific deacylase 1, mitochondrial; found in 2 microbes, among them Saccharomyces cerevisiae, Schizosaccharomyces pombe; source RHEA
CL(16:1(9Z)/16:1(9Z)/18:1(9Z)/19:0cycv8c) => 2-MLCL(16:1(9Z)/0:0/18:1(9Z)/19:0cycv8c); enzyme: Cardiolipin-specific deacylase 1, mitochondrial; found in 2 microbes, among them Saccharomyces cerevisiae, Schizosaccharomyces pombe; source RHEA
CL(16:1(9Z)/16:1(9Z)/18:1(9Z)/20:0) => 2-MLCL(16:1(9Z)/0:0/18:1(9Z)/20:0); enzyme: Cardiolipin-specific deacylase 1, mitochondrial; found in 2 microbes, among them Saccharomyces cerevisiae, Schizosaccharomyces pombe; source RHEA
CL(16:1(9Z)/16:1(9Z)/18:1(9Z)/20:1(11Z)) => 2-MLCL(16:1(9Z)/0:0/18:1(9Z)/20:1(11Z)); enzyme: Cardiolipin-specific deacylase 1, mitochondrial; found in 2 microbes, among them Saccharomyces cerevisiae, Schizosaccharomyces pombe; source RHEA
CL(16:1(9Z)/16:1(9Z)/18:1(9Z)/20:1(13Z)) => 2-MLCL(16:1(9Z)/0:0/18:1(9Z)/20:1(13Z)); enzyme: Cardiolipin-specific deacylase 1, mitochondrial; found in 2 microbes, among them Saccharomyces cerevisiae, Schizosaccharomyces pombe; source RHEA
CL(16:1(9Z)/16:1(9Z)/18:1(9Z)/22:0) => 2-MLCL(16:1(9Z)/0:0/18:1(9Z)/22:0); enzyme: Cardiolipin-specific deacylase 1, mitochondrial; found in 2 microbes, among them Saccharomyces cerevisiae, Schizosaccharomyces pombe; source RHEA
CL(16:1(9Z)/16:1(9Z)/18:1(9Z)/22:1(11Z)) => 2-MLCL(16:1(9Z)/0:0/18:1(9Z)/22:1(11Z)); enzyme: Cardiolipin-specific deacylase 1, mitochondrial; found in 2 microbes, among them Saccharomyces cerevisiae, Schizosaccharomyces pombe; source RHEA
CL(16:1(9Z)/16:1(9Z)/18:1(9Z)/22:1(9Z)) => 2-MLCL(16:1(9Z)/0:0/18:1(9Z)/22:1(9Z)); enzyme: Cardiolipin-specific deacylase 1, mitochondrial; found in 2 microbes, among them Saccharomyces cerevisiae, Schizosaccharomyces pombe; source RHEA
CL(16:1(9Z)/16:1(9Z)/19:0cycv8c/14:0) => 2-MLCL(16:1(9Z)/16:1(9Z)/19:0cycv8c/0:0); enzyme: Cardiolipin-specific deacylase 1, mitochondrial; found in 2 microbes, among them Saccharomyces cerevisiae, Schizosaccharomyces pombe; source RHEA
CL(16:1(9Z)/16:1(9Z)/19:0cycv8c/15:0cyclo) => 2-MLCL(16:1(9Z)/16:1(9Z)/19:0cycv8c/0:0); enzyme: Cardiolipin-specific deacylase 1, mitochondrial; found in 2 microbes, among them Saccharomyces cerevisiae, Schizosaccharomyces pombe; source RHEA
CL(16:1(9Z)/16:1(9Z)/19:0cycv8c/16:0) => 2-MLCL(16:1(9Z)/16:1(9Z)/19:0cycv8c/0:0); enzyme: Cardiolipin-specific deacylase 1, mitochondrial; found in 2 microbes, among them Saccharomyces cerevisiae, Schizosaccharomyces pombe; source RHEA
CL(16:1(9Z)/16:1(9Z)/19:0cycv8c/16:1(9Z)) => 2-MLCL(16:1(9Z)/16:1(9Z)/19:0cycv8c/0:0); enzyme: Cardiolipin-specific deacylase 1, mitochondrial; found in 2 microbes, among them Saccharomyces cerevisiae, Schizosaccharomyces pombe; source RHEA
CL(16:1(9Z)/16:1(9Z)/19:0cycv8c/17:0cycw7c) => 2-MLCL(16:1(9Z)/16:1(9Z)/19:0cycv8c/0:0); enzyme: Cardiolipin-specific deacylase 1, mitochondrial; found in 2 microbes, among them Saccharomyces cerevisiae, Schizosaccharomyces pombe; source RHEA
CL(16:1(9Z)/16:1(9Z)/19:0cycv8c/18:1(9Z)) => 2-MLCL(16:1(9Z)/0:0/19:0cycv8c/18:1(9Z)); enzyme: Cardiolipin-specific deacylase 1, mitochondrial; found in 2 microbes, among them Saccharomyces cerevisiae, Schizosaccharomyces pombe; source RHEA
CL(16:1(9Z)/16:1(9Z)/19:0cycv8c/19:0cycv8c) => 2-MLCL(16:1(9Z)/16:1(9Z)/19:0cycv8c/0:0); enzyme: Cardiolipin-specific deacylase 1, mitochondrial; found in 2 microbes, among them Saccharomyces cerevisiae, Schizosaccharomyces pombe; source RHEA
CL(16:1(9Z)/16:1(9Z)/20:0/20:1(11Z)) => 2-MLCL(16:1(9Z)/0:0/20:0/20:1(11Z)); enzyme: Cardiolipin-specific deacylase 1, mitochondrial; found in 2 microbes, among them Saccharomyces cerevisiae, Schizosaccharomyces pombe; source RHEA
CL(16:1(9Z)/16:1(9Z)/20:0/20:1(13Z)) => 2-MLCL(16:1(9Z)/0:0/20:0/20:1(13Z)); enzyme: Cardiolipin-specific deacylase 1, mitochondrial; found in 2 microbes, among them Saccharomyces cerevisiae, Schizosaccharomyces pombe; source RHEA
CL(16:1(9Z)/17:0cycw7c/14:0/16:1(9Z)) => 2-MLCL(16:1(9Z)/17:0cycw7c/14:0/0:0); enzyme: Cardiolipin-specific deacylase 1, mitochondrial; found in 2 microbes, among them Saccharomyces cerevisiae, Schizosaccharomyces pombe; source RHEA
CL(16:1(9Z)/17:0cycw7c/14:0/17:0cycw7c) => 2-MLCL(16:1(9Z)/17:0cycw7c/14:0/0:0); enzyme: Cardiolipin-specific deacylase 1, mitochondrial; found in 2 microbes, among them Saccharomyces cerevisiae, Schizosaccharomyces pombe; source RHEA
CL(16:1(9Z)/17:0cycw7c/16:1(9Z)/14:0) => 2-MLCL(16:1(9Z)/0:0/16:1(9Z)/14:0); enzyme: Cardiolipin-specific deacylase 1, mitochondrial; found in 2 microbes, among them Saccharomyces cerevisiae, Schizosaccharomyces pombe; source RHEA
CL(16:1(9Z)/17:0cycw7c/16:1(9Z)/17:0cycw7c) => 2-MLCL(16:1(9Z)/17:0cycw7c/16:1(9Z)/0:0); enzyme: Cardiolipin-specific deacylase 1, mitochondrial; found in 2 microbes, among them Saccharomyces cerevisiae, Schizosaccharomyces pombe; source RHEA
CL(16:1(9Z)/17:0cycw7c/17:0cycw7c/14:0) => 2-MLCL(16:1(9Z)/17:0cycw7c/17:0cycw7c/0:0); enzyme: Cardiolipin-specific deacylase 1, mitochondrial; found in 2 microbes, among them Saccharomyces cerevisiae, Schizosaccharomyces pombe; source RHEA
CL(16:1(9Z)/17:0cycw7c/17:0cycw7c/16:1(9Z)) => 2-MLCL(16:1(9Z)/17:0cycw7c/17:0cycw7c/0:0); enzyme: Cardiolipin-specific deacylase 1, mitochondrial; found in 2 microbes, among them Saccharomyces cerevisiae, Schizosaccharomyces pombe; source RHEA
CL(16:1(9Z)/17:0cycw7c/17:0cycw7c/17:0cycw7c) => 2-MLCL(16:1(9Z)/17:0cycw7c/17:0cycw7c/0:0); enzyme: Cardiolipin-specific deacylase 1, mitochondrial; found in 2 microbes, among them Saccharomyces cerevisiae, Schizosaccharomyces pombe; source RHEA
CL(16:1(9Z)/17:0cycw7c/17:0cycw7c/18:1(9Z)) => 2-MLCL(16:1(9Z)/0:0/17:0cycw7c/18:1(9Z)); enzyme: Cardiolipin-specific deacylase 1, mitochondrial; found in 2 microbes, among them Saccharomyces cerevisiae, Schizosaccharomyces pombe; source RHEA
CL(16:1(9Z)/17:0cycw7c/17:0cycw7c/19:0cycv8c) => 2-MLCL(16:1(9Z)/17:0cycw7c/17:0cycw7c/0:0); enzyme: Cardiolipin-specific deacylase 1, mitochondrial; found in 2 microbes, among them Saccharomyces cerevisiae, Schizosaccharomyces pombe; source RHEA
CL(16:1(9Z)/17:0cycw7c/18:1(9Z)/17:0cycw7c) => 2-MLCL(16:1(9Z)/0:0/18:1(9Z)/17:0cycw7c); enzyme: Cardiolipin-specific deacylase 1, mitochondrial; found in 2 microbes, among them Saccharomyces cerevisiae, Schizosaccharomyces pombe; source RHEA
CL(16:1(9Z)/17:0cycw7c/18:1(9Z)/18:1(9Z)) => 2-MLCL(16:1(9Z)/0:0/18:1(9Z)/18:1(9Z)); enzyme: Cardiolipin-specific deacylase 1, mitochondrial; found in 2 microbes, among them Saccharomyces cerevisiae, Schizosaccharomyces pombe; source RHEA
CL(16:1(9Z)/17:0cycw7c/19:0cycv8c/17:0cycw7c) => 2-MLCL(16:1(9Z)/17:0cycw7c/19:0cycv8c/0:0); enzyme: Cardiolipin-specific deacylase 1, mitochondrial; found in 2 microbes, among them Saccharomyces cerevisiae, Schizosaccharomyces pombe; source RHEA
CL(16:1(9Z)/17:0cycw7c/19:0cycv8c/19:0cycv8c) => 2-MLCL(16:1(9Z)/17:0cycw7c/19:0cycv8c/0:0); enzyme: Cardiolipin-specific deacylase 1, mitochondrial; found in 2 microbes, among them Saccharomyces cerevisiae, Schizosaccharomyces pombe; source RHEA